# IolR regulon

Organism: Arthrobacter aurescens TC1
Source: RegPrecise 3
Regulator type: Transcription factor
Size: 19 genes in 7 operons
Method: comparative genomics reconstruction; positions are relative to the first gene's start codon

Regulated operons:
Operon yodA
  Site: AGTATGACAGGACAAACT at -31 (score 5.1)
  yodA (AAur_1976): Putative 4-Oxalocrotonate tautomerase
Operon iolTA-iolTB-iolTC-oxiB-oxiC-oxiD-oxiA
  Site: CTAATGTCAGGACAAACT at 27 (score 5.3)
  iolTA (AAur_1988): Inositol ABC transport system sugar-binding protein
  iolTB (AAur_1989): Inositol ABC transport system permease protein
  iolTC (AAur_1990): Inositol ABC transport system ATP-binding protein
  oxiB (AAur_1991): putative myo-inositol 2-dehydrogenase
  oxiC (AAur_1992): putative myo-inositol 2-dehydrogenase
  oxiD (AAur_1993): putative myo-inositol 2-dehydrogenase
  oxiA (AAur_1994): putative myo-inositol 2-dehydrogenase
Operon iolY-iolE-iolX
  Site: TGATTGACAGGACATATG at -3 (score 4.4)
  iolY (AAur_1986): inositol 2-dehydrogenase
  iolE (AAur_1985): Inosose dehydratase (EC 4.2.1.44)
  iolX (AAur_1984): Myo-inositol 2-dehydrogenase
Operon iolR-iolB
  Site: ACTATGTCCTATCAAGAG at -64 (score 4.3)
  iolR (AAur_1996): Inositol utilization transcriptional regulator, GntR family
  iolB (AAur_1995): 5-deoxy-glucuronate isomerase (EC 5.3.1.-)
Operon iolC-iolJ-iolD-iolA
  Sites: AATATGTCAGTACAAACC at -74 (score 4.8); CCTTTGACAGGACATTAA at -58 (score 4.4)
  iolC (AAur_1977): 5-keto-2-deoxygluconokinase (EC 2.7.1.92)
  iolJ (AAur_1978): 5-keto-2-deoxy-D-gluconate-6 phosphate aldolase (EC 4.1.2.29)
  iolD (AAur_1979): Epi-inositol hydrolase (EC 3.7.1.-)
  iolA (AAur_1980): Methylmalonate-semialdehyde dehydrogenase (EC 1.2.1.27)
Operon iolT
  Site: AGTTTGACCTTACATTTA at -89 (score 4.1)
  iolT (AAur_1368): Myo-inositol transporter, MFS family
Operon iolR2
  Site: CATATGTCCTGTCAATCA at -42 (score 4.4)
  iolR2 (AAur_1987): Transcriptional regulator for inositol utilization, LacI family

Biological process: Inositol utilization
Regulator family: GntR/Others
Regulator locus tag: AAur_1996
Regulog: IolR - Micrococcineae
